Glycolysis in Proteus mirabilis (strain HI4320)

Class: Carbohydrate degradation

Sub-pathway: D-glyceraldehyde 3-phosphate and glycerone phosphate from D-glucose
Step 2 of 4: Glucose-6-phosphate isomerase, gene pgi (PMI2754), UniProt B4EYR8, EC 5.3.1.9
  alpha-D-glucose 6-phosphate = beta-D-fructose 6-phosphate [RHEA:11816]
  Location: Cytoplasm
  Function: Catalyzes the reversible isomerization of glucose-6-phosphate to fructose-6-phosphate.
  Evidence for the pathway: by sequence model

Sub-pathway: D-glyceraldehyde 3-phosphate from glycerone phosphate
Step 1 of 1: Triosephosphate isomerase, gene tpiA (PMI3205), UniProt B4F161, EC 5.3.1.1
  D-glyceraldehyde 3-phosphate = dihydroxyacetone phosphate [RHEA:18585]
  Location: Cytoplasm
  Function: Involved in the gluconeogenesis. Catalyzes stereospecifically the conversion of dihydroxyacetone phosphate (DHAP) to D-glyceraldehyde-3-phosphate (G3P).
  Evidence for the pathway: by sequence model

Sub-pathway: pyruvate from D-glyceraldehyde 3-phosphate
Step 2 of 5: Phosphoglycerate kinase, gene pgk (PMI0242), UniProt B4EUH8, EC 2.7.2.3
  (2R)-3-phosphoglycerate + ATP = (2R)-3-phospho-glyceroyl phosphate + ADP [RHEA:14801]
  Location: Cytoplasm
  Evidence for the pathway: by sequence model
Step 3 of 5: 2,3-bisphosphoglycerate-dependent phosphoglycerate mutase, gene gpmA (PMI0590), UniProt B4EST0, EC 5.4.2.11
  (2R)-2-phosphoglycerate = (2R)-3-phosphoglycerate [RHEA:15901]
  Function: Catalyzes the interconversion of 2-phosphoglycerate and 3-phosphoglycerate.
  Evidence for the pathway: by sequence model
Step 3 of 5: Probable phosphoglycerate mutase GpmB, gene gpmB (PMI3716), UniProt B4EY52, EC 5.4.2.-
  (2R)-2-phosphoglycerate = (2R)-3-phosphoglycerate [RHEA:15901]
  Evidence for the pathway: by sequence model
Step 4 of 5: Enolase, gene eno (PMI0221), UniProt B4EUF7, EC 4.2.1.11
  (2R)-2-phosphoglycerate => phosphoenolpyruvate + H2O [RHEA:10164] PMID:31328167
  Cofactors: Mg(2+)
  Location: Cytoplasm. Secreted. Cell surface
  Function: Catalyzes the reversible conversion of 2-phosphoglycerate (2-PG) into phosphoenolpyruvate (PEP) (PubMed:31328167). It is essential for the degradation of carbohydrates via glycolysis.
  Evidence for the pathway: by sequence model
